SOX4 (SRY (sex determining region Y)-box 4)
Signalling relations curated in SPIKE. Organism: Homo sapiens.

Upstream: MIR204 inhibits (-) SOX4. Real-Time RT-PCR [Lee 2010, PMID 20369013]
Upstream: UBE2I inhibits (-) SOX4 by physical interaction [Pan 2006, PMID 16631117]
Downstream: SOX4 activates (+) LEF/TCF-BETA CATENIN by physical interaction, acting on TCF7L2 [Sinner 2007, PMID 17875931]